OptFlux repository model iMA871: L-Arabinose/Arabitol metabolism
Organism: an organism that the file does not name
3 reactions and 4 genes.

reaction | equation | compartment | EC | gene rule | PMID
L-Arabitol dehydrogenase | L-Arabitol + NAD(+)_C21H27N7O14P2 <=> NADH_C21H29N7O14P2 + L-Xylulose_C5H10O5 | cytoplasm | 1.1.1.12 | g46405 | -
L-Xylulose reductase | L-Xylulose_C5H10O5 + NADPH_C21H30N7O17P3 <=> Xylitol_C5H12O5 + NADP(+)_C21H28N7O17P3 | cytoplasm | 1.1.1.10 | g47908 | -
L-arabinose reductase | L-Arabitol + NADP(+)_C21H28N7O17P3 <=> L-Arabinose_C5H10O5 + NADPH_C21H30N7O17P3 | cytoplasm | 1.1.1.21 | g46249 or g53686 | -